Regulon: MYB32 regulon
Species: Arabidopsis thaliana
Database: ATRM (Arabidopsis Transcriptional Regulatory Map)
Regulator gene: AT4G34990, myb domain protein 32

Activated targets (2):
- LDOX (AT4G22880), leucoanthocyanidin dioxygenase: PMID 15584962
- DFR (AT5G42800), dihydroflavonol 4-reductase: PMID 15584962
